Possible Homo sapiens genes, matched automatically to the figure's text: CDC42, RHO, CDK7

Caption: Putative signal transduction pathways regulating fruiting body development in C. militaris. The dashed lines show the cAMP-dependent PKA pathway, which might not be involved in control of fruiting in C. militaris. The transcription data for different components are provided in Table S19 in Additional file . AC, adenylate cyclase; CaMK, calmodulin-dependent protein kinase; CDK, cyclin-dependent kinase; PLC, phospholiapse C; RGS, regulator of G protein signaling.
Paper: Genome sequence of the insect pathogenic fungus Cordyceps militaris, a valued traditional chinese medicine. Peng Zheng, et al. Genome Biol. 2011;12(11):R116-R116. PMC3334602, Figure 10
Pathway figure: Putative signal transduction pathways regulating fruiting body development in C
